MNXR150113: Acyl Coenzyme A Oxidase

Reaction: (2E,6Z,9Z,12Z,15Z,18Z)-tetracosahexaenoyl-CoA + H2O2 = (6Z,9Z,12Z,15Z,18Z)-tetracosapentaenoyl-CoA + O2
Mass and charge balanced.
Compounds:
- (2E,6Z,9Z,12Z,15Z,18Z)-tetracosahexaenoyl-CoA (MNXM1103767; chebi:76364), C45H66N7O17P3S, charge -4, SMILES CCCCC/C=C\C/C=C\C/C=C\C/C=C\C/C=C\CC/C=C/C(=O)SCCNC(=O)CCNC(=O)[C@H](O)C(C)(C)COP(=O)([O-])OP(=O)([O-])OC[C@H]1O[C@@H](N2C=NC3=C2N=CN=C3N)[C@H](O)[C@@H]1OP(=O)([O-])[O-]
- H2O2 (MNXM732620; chebi:16240), H2O2, charge 0, SMILES [H]OO[H]
- (6Z,9Z,12Z,15Z,18Z)-tetracosapentaenoyl-CoA (MNXM1103884; chebi:74084), C45H68N7O17P3S, charge -4, SMILES CCCCC/C=C\C/C=C\C/C=C\C/C=C\C/C=C\CCCCC(=O)SCCNC(=O)CCNC(=O)[C@H](O)C(C)(C)COP(=O)([O-])OP(=O)([O-])OC[C@H]1O[C@@H](N2C=NC3=C2N=CN=C3N)[C@H](O)[C@@H]1OP(=O)([O-])[O-]
- O2 (MNXM735438; chebi:15379), O2, charge 0, SMILES O=O
EC numbers: 1.3.3.6 (acyl-CoA oxidase)

The same reaction in each source database:
- BiGG RE3157X (Acyl Coenzyme A Oxidase): Hydrogen peroxide + Trans-2-All-Cis-6,9,12,15,18-Tetracosahexaenoyl Coenzyme A = O2 O2 + Tetracosapentaenoyl coenzyme A, n-6
- KEGG R07950 ((6Z,9Z,12Z,15Z,18Z)-tetracosapentaenoyl-CoA:oxygen 2-oxidoreductase): (6Z,9Z,12Z,15Z,18Z)-Tetracosapentaenoyl-CoA + Oxygen <=> (2E,6Z,9Z,12Z,15Z,18Z)-Tetracosahexaenoyl-CoA + Hydrogen peroxide
- MetaCyc RXN-17113: (6Z,9Z,12Z,15Z,18Z)-tetracosapentaenoyl-CoA + dioxygen => (2E,6Z,9Z,12Z,15Z,18Z)-tetracosahexaenoyl-CoA + hydrogen peroxide
- Rhea 39135: (6Z,9Z,12Z,15Z,18Z)-tetracosapentaenoyl-CoA + O2 = (2E,6Z,9Z,12Z,15Z,18Z)-tetracosahexaenoyl-CoA + H2O2
- ModelSEED rxn43751: O2 + (6Z,9Z,12Z,15Z,18Z)-Tetracosapentaenoyl-CoA = H2O2 + (2E,6Z,9Z,12Z,15Z,18Z)-Tetracosahexa-2,6,9,12,15,18-enoyl-CoA
- VMH RE3157X: O2 + tetracosapentaenoyl coenzyme A, n-6 => Hydrogen peroxide + trans-2-all-cis-6,9,12,15,18-tetracosahexaenoyl-CoA
